Glutamine-Fructose-6-Phosphate Transaminase 2 (GFPT2) Is Upregulated in Breast Epithelial–Mesenchymal Transition and Responds to Oxidative Stress
Glutamine-Fructose-6-Phosphate Transaminase 2 (GFPT2) Is Upregulated in Breast Epithelial–Mesenchymal Transition and Responds to Oxidative Stress. Qiong Wang, et al. Mol Cell Proteomics. 2022 Feb;21(2):100185. PMC8803663, F9

Summary of the study. The hexosamine biosynthesis pathway (HBP) and transsulfuration pathway, two main pathways associated with GFPT2 in this study, were illustrated. HBP is closely associated with the central carbon metabolism. The underscored metabolites were measured in this study. We used 1,2-13C Glc, 1-13C Gln, and 5-13C Gln in the 13C tracing experiment to trace the carbon flux into UDP-GlcNAc. GFPT2 is the rate-limiting enzyme in the HBP and was upregulated in mesenchymal cells, especially in partial EMT. It affected the HBP flux, EMT program (e.g., VIM), cell growth, and cell invasion, and it was overexpressed in claudin-low breast cancer represented by the D492HER2 cell line. GFPT2 was regulated by oxidative stress (H2O2 and GSH) and signaling regulators (insulin and EGF, and GSK3-β). Knockdown of GFPT2 with siRNAs decreased the cystathionine level and SQOR RNA expression in the transsulfuration pathway.

Possible Mus musculus genes, matched automatically to the figure's text: Gfpt2, Egf, H20, H2-S
